EC 2.5.1.47: cysteine synthase (BRENDA) (part 8 of 14)
Reaction: O-acetyl-L-serine + hydrogen sulfide = L-cysteine + acetate

Specific activity:
- activities of various recombinant enzymes; Spinacia oleracea [Rolland 1993]
- activity buffer-dependent, substrate unstable in Tris-HCl buffer; Saccharomyces cerevisiae [Yamagata 1974]
- activity depends on presence of nucleophiles; Escherichia coli [Flint 1996]
- activity increased during growth on cystine, as compared to growth on sulfate; Paracoccus denitrificans [Burnell 1977]
- activity modified by protein-protein interactions within cystein synthase complex; Arabidopsis thaliana [Droux 1998]
- apo-enzyme reconstituted with cofactor pyridoxal 5'-phosphate exhibits 81.4% enzyme activity compared to the native enzyme, 100 mM HEPES, pH 7.0, with 0.2 mM O3-acetyl-L-serine, and 0.05 5-thio-2-nitrobenzoate; Salmonella enterica subsp. enterica serovar Typhimurium [Guan 2009]
- cysteine and methylcysteine formation of crude leaf extracts; Brassica rapa [Thompson 1968]
- maximal activity in red fruit chromoplasts; Capsicum annuum [Roemer 1992]
- 0.0283 µmol/min/mg (Cys-auxotroph strain, low molecular weight enzyme); Saccharomyces cerevisiae [Yamagata 1980]
- 0.129 µmol/min/mg; Methanosarcina thermophila [Borup 2000b]
- 0.262 µmol/min/mg; Glycine max [Zhang 2008b]
- 0.419 µmol/min/mg; Glycine max [Zhang 2008b]
- 0.489 µmol/min/mg; Glycine max [Zhang 2008b]
- 0.589 µmol/min/mg (low molecular weight enzyme); Saccharomyces cerevisiae [Yamagata 1981]
- 0.724 µmol/min/mg; Glycine max [Zhang 2008b]
- 1.01 µmol/min/mg (isoenzyme 2); Allium tuberosum [Ikegami 1993]
- 1.02 µmol/min/mg; Saccharomyces cerevisiae [Yamagata 1974]
- 1.36 µmol/min/mg (isoenzyme 1); Allium tuberosum [Ikegami 1993]
- 1.91 µmol/min/mg; Trifolium repens [Hock Ng 1978]
- 1024 µmol/min/mg; Raphanus sativus [Tamura 1976]
- 1100 µmol/min/mg (free enzyme); Salmonella enterica subsp. enterica serovar Typhimurium [Kredich 1971, Becker 1969]
- 130 µmol/min/mg (isoenzyme 1); Rhodocyclus tenuis [Hensel 1983]
- 1400 µmol/min/mg (isoenzyme 2); Spinacia oleracea [Yamaguchi 1995]
- 143 µmol/min/mg (isoenzyme 2); Rhodocyclus tenuis [Hensel 1983]
- 1431 µmol/min/mg (isoenzyme 3); Spinacia oleracea [Yamaguchi 1995]
- 149 µmol/min/mg (purified recombinant enzyme, pH 7.5, temperature not specified in the publication); Chlorella sorokiniana [Salbitani 2014]
- 15.4 µmol/min/mg (isoenzyme 2); Chlamydomonas reinhardtii [Leon 1991]
- 150 µmol/min/mg (pH 7.0, 37°C, 100 mM potassium phosphate); Escherichia coli [Nakamura 2015]
- 172.3 µmol/min/mg; Azospirillum brasilense [Ramirez 2006]
- 180 µmol/min/mg (pH 7.8, 22°C); Leishmania major [Fyfe 2012]
- 180 µmol/min/mg (reaction with O-acetyl-L-Ser); Trichomonas vaginalis [Westrop 2006]
- 2.43 µmol/min/mg (isoenzyme 1); Allochromatium vinosum [Hensel 1981]
- 235 µmol/min/mg (substrate O-acetyl-L-serine, purified recombinant isozyme CysK1, pH 7.0, 25°C); Microcystis aeruginosa [Lu 2014]
- 245.6 µmol/min/mg (isoenzyme 2); Allochromatium vinosum [Hensel 1981]
- 25.2 µmol/min/mg; Saccharomyces cerevisiae [Yamagata 1976a]
- 292 µmol/min/mg (complex-bound enzyme); Salmonella enterica subsp. enterica serovar Typhimurium [Kredich 1971]
- 303 µmol/min/mg; Salmonella enterica subsp. enterica serovar Typhimurium [Nakamura 1984]
- 336 µmol/min/mg (isoenzyme 1); Chlamydomonas reinhardtii [Leon 1991]
- 337.4 µmol/min/mg; Thermus thermophilus [Mizuno 2002]
- 400 µmol/min/mg; Capsicum annuum [Roemer 1992]
- 400 µmol/min/mg (isoenzyme 1); Spinacia oleracea [Yamaguchi 1995]
- 41.15 µmol/min/mg; Chlamydomonas reinhardtii [Leon 1953]
- 410 µmol/min/mg; Brassica juncea [Ikegami 1988a]
- 412 µmol/min/mg (substrate O-acetyl-L-serine, purified recombinant isozyme CysK2, pH 7.0, 25°C); Microcystis aeruginosa [Lu 2014]
- 435 µmol/min/mg (37°C, pH 9.0); Corynebacterium glutamicum [Wada 2004]
- 46 µmol/min/mg (pH 7.5, 60°C); Aeropyrum pernix [Nakamura 2012]
- 5 µmol/min/mg (wild type); Acidithiobacillus ferrooxidans ATCC 23270 [Zheng 2009]
- 5.7 µmol/min/mg; Triticum aestivum [Ascano 1977]
- 50.9 µmol/min/mg; Aeropyrum pernix [Mino 2003a]
- 543 µmol/min/mg; Spinacia oleracea [Murakoshi 1985]
- 550 µmol/min/mg (isoform C, pH 7.5, 25°C); Arabidopsis thaliana [Wirtz 2004]
- 5500 µmol/min/mg; Hordeum vulgare [Rosichan 1983]
- 590 µmol/min/mg (isoform B, pH 7.5, 25°C); Arabidopsis thaliana [Wirtz 2004]
- 6.3 µmol/min/mg (strain K 12); Escherichia coli [Owais 1990]
- 649 µmol/min/mg (isoenzyme 1); Citrullus lanatus subsp. vulgaris [Ikegami 1988b]
- 667 µmol/min/mg (pH 7.5, 25°C, 50 mM potassium phosphate); Escherichia coli [Nakamura 2015]
- 691 µmol/min/mg (isoenzyme 2); Citrullus lanatus subsp. vulgaris [Ikegami 1988b]
- 728 µmol/min/mg (25°C); Escherichia coli [Zhao 2006]
- 8.1 µmol/min/mg (transformed strain cysk); Escherichia coli [Owais 1990]
- 834 µmol/min/mg; Spinacia oleracea [Yamaguchi 1998]
- 852 µmol/min/mg (isoenzyme 2); Pisum sativum [Ikegami 1987]
- 880 µmol/min/mg (isoenzyme 1 and 2); Datura inoxia [Kuske 1994]
- 900 µmol/min/mg (isoform A, pH 7.5, 25°C); Arabidopsis thaliana [Wirtz 2004]
- 933 µmol/min/mg (isoenzyme 1); Pisum sativum [Ikegami 1987]
- 96 µmol/min/mg (chloroplast enzyme); Spinacia oleracea [Droux 1992]
- 98.5 µmol/min/mg (reaction with O-phosphoserine); Trichomonas vaginalis [Westrop 2006]

Function:
- auto-necrosis depends on recognition of peronospora parasitica 1 (RPP1)-like disease resistance R gene(s) from an evolutionarily divergent R gene cluster that is present in Ler-0 but not the reference accession Col-0; Arabidopsis thaliana [Tahir 2013]
- computational modeling is used to build a model of the Arabidopsis thaliana mitochondrial cysteine synthase complex, overview. Direct targeting of Arabidopsis thaliana cysteine synthase complexes with synthetic polypeptides to selectively deregulate cysteine synthesis, several polypeptides based on OAS-TL C amino-acid sequence found at SAT-OASTL interaction sites are designed as probable competitors for SAT binding. After verification of the binding in a yeast two-hybrid assay, the most strongly interacting polypeptide is introduced to different cellular compartments of Arabidopsis thaliana cell via genetic transformation; Arabidopsis thaliana [Wawrzynska 2013]
- each CysK enzyme activity requires a binding partner that invariably mimics the C-terminus of serine acetyltransferase, CysE, to interact with the CysK active site. The CysK-CysE interaction is specific; Staphylococcus aureus, Salmonella enterica subsp. enterica serovar Typhimurium, Bacillus subtilis, Escherichia coli, Caenorhabditis elegans [Campanini 2015]
- each CysK enzyme activity requires a binding partner that invariably mimics the C-terminus of serine acetyltransferase, CysE, to interact with the CysK active site. The CysK-CysE interaction is specific, interaction analysis and binding structure; Glycine max [Campanini 2015]
- each CysK enzyme activity requires a binding partner that invariably mimics the C-terminus of serine acetyltransferase, CysE, to interact with the CysK active site. The CysK-CysE interaction is specific, interaction analysis and binding structure. Negative cooperativity with decapeptide binding to AtCysK; Arabidopsis thaliana [Campanini 2015]
- each CysK enzyme activity requires a binding partner that invariably mimics the C-terminus of serine acetyltransferase, CysE, to interact with the CysK active site. The CysK-CysE interaction is specific, the C-terminal Ile (residue P4) is fundamental for the CysE/CysK binding interaction; Mycobacterium tuberculosis [Campanini 2015]
- each CysK enzyme activity requires a binding partner that invariably mimics the C-terminus of serine acetyltransferase, CysE, to interact with the CysK active site. The CysK-CysE interaction is specific. The P4 Ile residue accounts for about 80% of total binding energy. The P2 and P3 positions account for about 10% each, and the P1 residue negatively impacts binding, interaction analysis; Entamoeba histolytica [Campanini 2015]
- each CysK enzyme activity requires a binding partner that invariably mimics the C-terminus of serine acetyltransferase, CysE, to interact with the CysK active site. The CysK-CysE interaction is specific. The P4 Ile residue accounts for about 80% of total binding energy. The P2 and P3 positions account for about 10% each, and the P1 residue negatively impacts binding, interaction analysis. No negative cooperativity; Haemophilus influenzae [Campanini 2015]
- enzyme structure homology modeling, three-dimensional structure, overview; Trichomonas vaginalis [Singh 2013]
- intramolecular electrostatic interaction of enzyme OASS-B, overview; Escherichia coli [Nakamura 2015]
- three-dimensional structure comparisons of isozymes CysK1 and CysK2, overview; Microcystis aeruginosa [Lu 2014]
- evolution (O-acetylserine sulfydrylase, a highly conserved pyridoxal 5'-phosphate-dependent enzyme, present in different isoforms in bacteria, plants, and nematodes, but absent in mammals); Salmonella enterica subsp. enterica serovar Typhimurium [Pieroni 2016]
- evolution (the CysK/CysE binding interaction is conserved in most bacterial and plant systems); Staphylococcus aureus, Salmonella enterica subsp. enterica serovar Typhimurium, Glycine max, Haemophilus influenzae, Arabidopsis thaliana, Mycobacterium tuberculosis, Bacillus subtilis, Escherichia coli, Caenorhabditis elegans, Entamoeba histolytica [Campanini 2015]
- evolution (the enzyme belongs to the family of fold-type II PLP-dependent enzymes. The cyanobacterium Microcystis aeruginosa PCC 7806 encodes three putative OASSs: CAO86616, CAO86589 and CAO86970, sequence comparisons); Microcystis aeruginosa [Lu 2014]
- malfunction (Cys can be supplied by the mother plant for the development of female gametophytes lacking OAS-TL activity. In contrast, the presence of at least one functional OAS-TL isoform is essential in the male gametophyte. Only the absence of both isozymes OAS-TL A and OAS-TL C results in a decreased incorporation of sulfur and the carbon/nitrogen backbone into thiols, which also causes lower thiol steady-state levels. A segregation pattern can only be explained by a gamete-lethal phenotype of the oastlABC triple mutant. Phenotypes of mutants in the generative phase of the life cycle, overview); Arabidopsis thaliana [Birke 2013]
- malfunction (GmOASTL4 gene is overexpressed in tobacco. Transgenic plants show markedly increased accumulation of transcripts and higher cysteine content compared with the wild-type. Upon exposure to cadmium stress, OASTL activity and cysteine levels increase significantly in transgenic plants. Cadmium accumulation and the activity of both superoxide dismutase and catalase enzymes are enhanced in transformants); Glycine max [Ning 2010]
- malfunction (cysl-2 mutant phenotype, overview. The cysl-2 mutant has a reduced rate of enzymatic H2S synthesis from the added substrates L-cysteine and is marked by a decline in reproductive output compared to wild-type worms. Body area and length are significantly lower in cysl-2 compared to age-matched wild type worms, and GYY4137 treatment effectively rescues this phenotype. Lifespan is reduced in cysl-2 compared to wild-type and the addition of GYY4137 reverses this effect and increases the median survival of cysl-2); Caenorhabditis elegans [Qabazard 2013]
- malfunction (deletion of the C-terminal Ile, or substitution with Ala or Glu, in CysE consistently impairs complex formation with CysK); Mycobacterium tuberculosis [Campanini 2015]
- malfunction (direct targeting of Arabidopsis thaliana cysteine synthase complexes with synthetic polypeptides to selectively deregulate cysteine synthesis. OAS-TL C loss-of-function mutant shows a retarded growth phenotype, conversely to the loss-of-function mutants for OAS-TL A and OAS-TL B); Arabidopsis thaliana [Wawrzynska 2013]
- malfunction (knockout mutants demonstrate a reduction in size and show paleness, but penetrance of the growth phenotype depend on the light regime. The cs26 mutant plants also show reductions in chlorophyll content and photosynthetic activity as well as elevated glutathione levels. cs26 mutant leaves are not able to properly detoxify reactive oxygen species, which accumulate to high levels under long-day growth conditions. The transcriptional profile of the cs26 mutant reveal that the mutation has a pleiotropic effect on many cellular and metabolic processes); Arabidopsis thaliana [Bermudez 2010]
- malfunction (lack of a functional isozyme OASTL-A1 results in enhanced disease susceptibility against infection with virulent and non-virulent Pseudomonas syringae pv. tomato DC3000 strains. Reduction of the OASTL activity of the old3-1 protein in vitro causes autonecrosis in specific Arabidopsis accessions, association of an effector triggered-like immune response and metabolic disorder with with auto-necrosis in old3 mutants. A negative epistatic interaction with the old3-1 mutation is not linked to reduced cysteine biosynthesis. Mutations in O-acetylserine (thiol) lyase regulate innate immune responses and disease susceptibility); Arabidopsis thaliana [Tahir 2013]
- malfunction (mutation of cysM causes increased sensitivity of Staphylococcus (S.) aureus to tellurite (15fold), hydrogen peroxide (45fold), acid (30fold after 4h at pH 2.0), and diamide (but not methyl viologen) and also significantly reduces the ability to recover from starvation in amino acid- or phosphate-limiting conditions. A cysM knockout mutant grows poorly in cysteine-limiting conditions); Staphylococcus aureus [Lithgow 2004]
- malfunction (the inhibition of cysteine biosynthesis in prokaryotes and protozoa is proposed for the development of antibiotics); Haemophilus influenzae [Salsi 2010b]
- malfunction (transgenic Ipomoea aquatica plants, which simultaneously express two genes encoding serine acetyltransferase and cysteine synthase are created. Transgenic plants are shown to rapidly grow and to accumulate sulfate at a high level. Upon hydroponical cultivation in the presence of 200 mM cadmium for 7 days, two transgenic lines (SR1 and SR2) accumulate 2- to 4fold higher levels of cysteine and glutathione than the wild type control plants. When plantlets are exposed to 100 mM cadmium for 30 days, wild type and transgenic SR2 plantlets die, whereas transgenic SR1 exhibit a 1.7fold increase in total biomass in comparison with the initial weight at day-0 of cadmium treatment); Oryza sativa [Moontongchoon 2008]
- metabolism (biosynthesis of cysteine is one of the fundamental processes in plants providing the reduced sulfur for cell metabolism. It is accomplished by the sequential action of two enzymes, serine acetyltransferase and O-acetylserine (thiol) lyase (OAS-TL). Together they constitute the hetero-oligomeric cysteine synthase (CS) complex through specific protein-protein interactions influencing the rate of cysteine production. The enzyme activity and level of thiols are not influenced by PEP4 expression. Increased serine acetyltransferase activity, but not O-acetylserine (thiol) lyase activity is an efficient trigger for enhanced cysteine synthesis in planta); Arabidopsis thaliana [Wawrzynska 2013]
- metabolism (catalyzes the final step of the L-cysteine biosynthesis); Salmonella enterica subsp. enterica serovar Typhimurium [Tai 2008b]
- metabolism (key enzyme in the L-cysteine pathway); Acidithiobacillus ferrooxidans ATCC 23270 [Zheng 2009]
- metabolism (key enzyme in the biosynthetic cysteine pathway); Chlorella sorokiniana [Salbitani 2014]
- metabolism (the O-acetylserine sulfhydrylase catalyzes the final step of cysteine biosynthesis from O-acetylserine and inorganic sulfide, negative feedback regulation of the pathway. Autoinhibition by cystine might be a universal mechanism of cysteine biosynthesis pathway); Microcystis aeruginosa [Lu 2014]
- metabolism (the O-acetylserine sulfhydrylase catalyzes the final step of cysteine biosynthesis from O-acetylserine and inorganic sulfide, negative feedback regulation of the pathway. Autoinhibition by cystine might be a universal mechanism of cysteine biosynthesis pathway, redox-dependent autoregulation); Microcystis aeruginosa [Lu 2014]
- metabolism (the enzyme catalyzes the final reaction of cysteine biosynthesis in bacteria. Biological roles of known CysK complexes in the context of cysteine metabolism, overview); Staphylococcus aureus, Salmonella enterica subsp. enterica serovar Typhimurium, Glycine max, Haemophilus influenzae, Arabidopsis thaliana, Mycobacterium tuberculosis, Bacillus subtilis, Escherichia coli, Entamoeba histolytica [Campanini 2015]
- metabolism (the enzyme catalyzes the final reaction of cysteine biosynthesis. Biological roles of known CysK complexes in the context of cysteine metabolism, overview); Caenorhabditis elegans [Campanini 2015]
- metabolism (the enzyme catalyzes the last step of cysteine biosynthesis. Cysteine is a building block for several biomolecules that are crucial for living organisms); Salmonella enterica subsp. enterica serovar Typhimurium [Pieroni 2016]
- metabolism (the enzyme is part of the sulfur assimilatory de novo L-cysteine biosynthetic pathway, that is essential for various cellular activities, including the proliferation and anti-oxidative defense of Entamoeba histolytica); Entamoeba histolytica [Mori 2015]
- metabolism (the subcellular compartmentation of Cys precursor formation is a remarkable feature of Cys synthesis in higher plants that implies a high degree of regulation between the participating compartments. Contribution of additional OAS-TL-like proteins to Cys synthesis, overview); Arabidopsis thaliana [Birke 2013]
- physiological function (CysK influences transcription in Caenorhabditis elegans. The enzyme from Caenorhabditis elegans interacts with EGL-9 in regulation of O2-dependent behavioral plasticity); Caenorhabditis elegans [Campanini 2015]
- physiological function (O-acetylserine sulfhydrylase plays a key role in the adaptation of bacteria to the host environment, in the defense mechanisms to oxidative stress and in antibiotic resistance); Salmonella enterica subsp. enterica serovar Typhimurium [Spyrakis 2013b]
- physiological function (S-sulfocysteine activity of enzyme is essential for the proper photosynthetic performance of the chloroplast under long-day growth conditions. Results suggest that S-sulfocysteine synthase functions as a protein sensor to detect the accumulation of thiosulfate as a result of the inadequate detoxification of reactive oxygen species generated under conditions of excess light to produce the S-sulfocysteine molecule that triggers protection mechanisms of the photosynthetic apparatus); Arabidopsis thaliana [Gotor 2013]
- physiological function (activity is inhibited by the interaction with serine acetyltransferase, the preceding enzyme in the metabolic pathway. Inhibition is exerted by the insertion of serine acetyltransferase C-terminal peptide into the enzyme's active site. The active site determinants that modulate the interaction specificity are investigated by comparing the binding affinity of thirteen pentapeptides, derived from the C-terminal sequences of serine acetyltransferase of closely related species. Subtle changes in protein active sites have profound effects on protein-peptide recognition. Affinity is strongly dependent on the pentapeptide sequence, signaling the relevance of P3-P4-P5 for the strength of binding, and P1-P2 mainly for specificity. The presence of an aromatic residue at P3 results in high affinity peptides with K(diss) in the micromolar and submicromolar range, regardless of the species. An acidic residue, like aspartate at P4, further strengthens the interaction); Haemophilus influenzae, Salmonella enterica [Spyrakis 2013a]
- physiological function (beside the biosynthesis of cysteine, enzyme OASS exerts a series of moonlighting activities in bacteria, such as transcriptional regulation, contact-dependent growth inhibition, swarming motility, and induction of antibiotic resistance); Salmonella enterica subsp. enterica serovar Typhimurium [Pieroni 2016]
- physiological function (besides a role of OAST-A1 in cysteine biosynthesis, the enzyme is involved in regulation of plant immunity); Arabidopsis thaliana [Tahir 2013]
- physiological function (biosynthesis of cysteine is one of the fundamental processes in plants providing the reduced sulfur for cell metabolism. It is accomplished by the sequential action of two enzymes, serine acetyltransferase (SAT) and O-acetylserine (thiol) lyase (OAS-TL). Together they constitute the hetero-oligomeric cysteine synthase (CS) complex through specific proteinprotein interactions influencing the rate of cysteine production. The function of the complex formation is not metabolic channeling, but sensing the sulfur status of the cell to properly adjust the sulfur homeostasis. Whereas OAS-TL is only active outside the CS complex, SAT is strongly activated by association with OAS-TL. Mitochondrial isozyme OAS-TL C has an additional function besides cysteine synthesis, regulatory function when complexed with serine acetyltransferase. The formation of the CS complex is also important because of the inhibition of the free serine acetyltransferase by cysteine); Arabidopsis thaliana [Wawrzynska 2013]
- physiological function (cyclophilin 20-3, 2-cysteine peroxiredoxin and cysteine synthase form a redox-sensitive module. The interference of the module is accompanied with disturbance of carbohydrate, sulfur and nitrogen metabolism, and also citric acid cycle intermediates. Serine acetyltransferase2-1 and OASB appear to play antagonistic functions in sulfur metabolism, and also in nitrogen metabolism); Arabidopsis thaliana [Mueller 2017]
- physiological function (cysteine auxotrophic mutant Escherichia coli NK3 transformed with GmOAS-TL1 grow in the M9 minimal medium in the absence of cysteine); Glycine max [Zhang 2008b]
- physiological function (cysteine auxotrophic mutant Escherichia coli NK3 transformed with GmOAS-TL2 does not grow in the M9 minimal medium in the absence of cysteine); Glycine max [Zhang 2008b]
- physiological function (cysteine auxotrophic mutant Escherichia coli NK3 transformed with GmOAS-TL3 grow in the M9 minimal medium in the absence of cysteine); Glycine max [Zhang 2008b]
- physiological function (cysteine auxotrophic mutant Escherichia coli NK3 transformed with GmOAS-TL4 grow in the M9 minimal medium in the absence of cysteine); Glycine max [Zhang 2008b]
- physiological function (cysteine auxotrophic mutant Escherichia coli NK3 transformed with GmOAS-TL6 grow in the M9 minimal medium in the absence of cysteine); Glycine max [Zhang 2008b]
- physiological function (cysteine auxotrophic mutant Escherichia coli NK3 transformed with GmOAS-TL7 does not grow in the M9 minimal medium in the absence of cysteine); Glycine max [Zhang 2008b]

References:
[Flint 1996] Flint, D.H.; Tuminello, J.F.; Miller, T.J. Studies on the synthesis of the Fe-S cluster of dihydroxy-acid dehydratase in escherichia coli crude extract. Isolation of O-acetylserine sulfhydrylases A and B and beta-cystathionase based on their ability to mobilize sulfur from cysteine and to participate in Fe-S cluster synthesis (1996), J. Biol. Chem., 271, 16053-16067.
[Burnell 1977] Burnell, J.N.; Whatley, F.R. Sulphur metabolism in Paracoccus denitrificans. Purification, properties and regulation of serine transacetylase, O-acetylserine sulphydrylase and beta-cystathionase (1977), Biochim. Biophys. Acta, 481, 246-265.
[Droux 1998] Droux, M.; Ruffet, M.L.; Douce, R.; Job, D. Interactions between serine acetyltransferase and O-acetylserine (thiol) lyase in higher plants. Structural and kinetic properties of the free and bound enzymes (1998), Eur. J. Biochem., 255, 235-245.
[Kredich 1971] Kredich, N.M.; Becker, M.A. Cysteine biosynthesis: serine transacetylase and O-acetylserine sulfhydrylase (1971), Methods Enzymol., 17 B, 459-470.
[Thompson 1968] Thompson, J.F.; Moore, D.P. Enzymatic synthesis of cysteine and S-methylcysteine in plant extracts (1968), Biochem. Biophys. Res. Commun., 31, 281-287.
[Becker 1969] Becker, M.A.; Kredich, N.M.; Tomkins, G.M. The purification and characterization of O-acetylserine sulfhydrylase-A from Salmonella typhimurium (1969), J. Biol. Chem., 244, 2418-2427.
[Yamagata 1974] Yamagata, S.; Takeshima, K.; Naiki, N. Evidence for the identity of O-acetylserine sulfhydrylase with O-acetylhomoserine sulfhydrylase in yeast (1974), J. Biochem., 75, 1221-1229.
[Tamura 1976] Tamura, G.; Iwasawa, T.; Masada, M.; Fukushima, K. Some properties of cysteine synthase from radish roots (1976), Agric. Biol. Chem., 40, 637-638.
[Yamagata 1976a] Yamagata, S.; Takeshima, K. O-Acetylserine and O-acetylhomoserine sulfhydrylase of yeast. Further purification and characterization as a pyridoxal enzyme (1976), J. Biochem., 80, 777-785.
[Ascano 1977] Ascano, A.; Nicholas, D.J.D. Purification and properties of O-acetyl-L-serine sulphhydrolase from wheat leaves (1977), Phytochemistry, 16, 889-893.
[Hock Ng 1978] Hock Ng, B.; Anderson, J.W. Chloroplast cysteine synthases of Trifolium repens and Pisum sativum (1978), Biochemistry, 17, 879-885.
[Yamagata 1980] Yamagata, S. Occurrence of low molecular weight O-acetylserine sulfhydrylase in the yeast Saccharomyces cerevisiae (1980), J. Biochem., 88, 1419-1423.
[Yamagata 1981] Yamagata, S. Low-molecular-weight O-acetylserine sulfhydrylase and serine sulfhydrylase of Saccharomyces cerevisiae are the same protein (1981), J. Bacteriol., 147, 688-690.
[Hensel 1981] Hensel, G.; Trueper, H.G. O-acetylserine sulfhydrylase and S-sulfocysteine synthase activities of Chromatium vinosum (1981), Arch. Microbiol., 130, 228-233.
[Hensel 1983] Hensel, G.; Trueper, H.G. O-Acetylserine sulfhydrylase and S-sulfocysteine synthase activities of Rhodospirillum tenue (1983), Arch. Microbiol., 134, 227-232.
[Rosichan 1983] Rosichan, J.L.; Blake, N.; Stallard, R.; Owais, W.M.; Kleinhofs, A.; Nilan, R.A. O-acetylserine (thiol)-lyase from barley converts sodium azide to a mutagenic metabolite (1983), Biochim. Biophys. Acta, 748, 367-373.
[Nakamura 1984] Nakamura, T.; Iwahashi, A.; Eguchi, Y. Enzymatic proof for the identity of the S-sulfocysteine synthase and cysteine synthase B of Salmonella typhimurium (1984), J. Bacteriol., 158, 1122-1127.
[Murakoshi 1985] Murakoshi, I.; Ikegami, F.; Kaneko, M. Purification and properties of cysteine synthase from Spinacia oleracea (1985), Phytochemistry, 24, 1907-1911.
[Ikegami 1988a] Ikegami, F.; Kaneko, M.; Kobori, M.; Murakoshi, I. Purification and characterization of cysteine synthase from Brassica juncea (1988), Phytochemistry, 27, 3379-3383.
[Ikegami 1988b] Ikegami, F.; Kaneko, M.; Kamiyama, H.; Murakoshi, I. Purification and characterization of cysteine synthases from Citrullus vulgaris (1988), Phytochemistry, 27, 697-701.
[Ikegami 1987] Ikegami, F.; Kaneko, M.; Lambein, F.; Kuo, Y.H.; Murakoshi, I. Difference between uracilylalanine synthases and cysteine synthases in Pisum sativum (1987), Phytochemistry, 26, 2699-2704.
[Leon 1953] Leon, J.; Romero, L.C.; Galvan, F.; Vega, J.M. Purification and physicochemical characterization of O-acetyl-L-serine sulfhydrylase from Chlamydomonas reinhardtii (1953), Plant Sci., 53, 93-99.
[Yamaguchi 1995] Yamaguchi, T.; Masada, M. Comparative studies on cysteine synthase isozymes from spinach leaves (1995), Biochim. Biophys. Acta, 1251, 91-98.
[Ikegami 1993] Ikegami, F.; Itagaki, S.; Murakoshi, I. Purification and characterization of two forms of cysteine synthase from Allium tuberosum (1993), Phytochemistry, 32, 31-34.
[Leon 1991] Leon, J.; Vega, J.M. Separation and regulatory properties of O-acetyl-L-serine sulfhydrylase isoenzymes from Chlamydomonas reinhardtii (1991), Plant Physiol. Biochem., 29, 595-599.
[Roemer 1992] Roemer, S.; d'Harlingue, A.; Camara, B.; Schantz, R.; Kuntz, M. Cysteine synthase from Capsicum annuum chromoplasts. Characterization and cDNA cloning of an up-regulated enzyme during fruit development (1992), J. Biol. Chem., 267, 17966-17970.
[Kuske 1994] Kuske, C.R.; Ticknor, L.O.; Guzman, E.; Gurley, L.R.; Valdez, J.G.; Thompson, M.E.; Jackson, P.J. Purification and characterization of O-acetylserine sulfhydrylase isoenzymes from Datura innoxia (1994), J. Biol. Chem., 269, 6223-6232.
[Yamaguchi 1998] Yamaguchi, T.; Zhu, X.; Masada, M. Purification and characterization of a novel cysteine synthase isozyme from spinach hydrated seeds (1998), Biosci. Biotechnol. Biochem., 62, 501-507.
[Droux 1992] Droux, M.; Martin, J.; Sajus, P.; Douce, R. Purification and characterization of O-acetylserine (thiol) lyase from spinach chloroplasts (1992), Arch. Biochem. Biophys., 295, 379-390.
[Rolland 1993] Rolland, N.; Droux, M.; Lebrun, M.; Douce, R. O-acetylserine(thiol)lyase from spinach (Spinacia oleracea L.) leaf: cDNA cloning, characterization, and overexpression in Escherichia coli of the chloroplast isoform (1993), Arch. Biochem. Biophys., 300, 213-222.
[Owais 1990] Owais, W.M.; Gharaibeh, R. Cloning of the E. coli O-acetylserine sulfhydrylase gene: ability of the clone to produce a mutagenic product from azide and O-acetylserine (1990), Mutat. Res., 245, 151-155.
[Mizuno 2002] Mizuno, Y.; Miyashita, Y.; Yamagata, S.; Iwama, T.; Akamatsu, T. Cysteine synthase of an extremely thermophilic bacterium, Thermus thermophilus HB8 (2002), Biosci. Biotechnol. Biochem., 66, 549-557.
[Mino 2003a] Mino, K.; Ishikawa, K. Characterization of a novel thermostable O-acetylserine sulfhydrylase from Aeropyrum pernix K1 (2003), J. Bacteriol., 185, 2277-2284.
[Borup 2000b] Borup, B.; Ferry, J.G. O-Acetylserine sulfhydrylase from Methanosarcina thermophila (2000), J. Bacteriol., 182, 45-50.
[Wada 2004] Wada, M.; Awano, N.; Yamazawa, H.; Takagi, H.; Nakamori, S. Purification and characterization of O-acetylserine sulfhydrylase of Corynebacterium glutamicum (2004), Biosci. Biotechnol. Biochem., 68, 1581-1583.
[Lithgow 2004] Lithgow, J.K.; Hayhurst, E.J.; Cohen, G.; Aharonowitz, Y.; Foster, S.J. Role of a cysteine synthase in Staphylococcus aureus (2004), J. Bacteriol., 186, 1579-1590.
[Wirtz 2004] Wirtz, M.; Droux, M.; Hell, R. O-acetylserine (thiol) lyase: an enigmatic enzyme of plant cysteine biosynthesis revisited in Arabidopsis thaliana (2004), J. Exp. Bot., 55, 1785-1798.
[Ramirez 2006] Ramirez, A.; Castaneda, M.; Xiqui, M.L.; Sosa, A.; Baca, B.E. Identification, cloning and characterization of cysK, the gene encoding O-acetylserine (thiol)-lyase from Azospirillum brasilense, which is involved in tellurite resistance (2006), FEMS Microbiol. Lett., 261, 272-279.
[Westrop 2006] Westrop, G.D.; Goodall, G.; Mottram, J.C.; Coombs, G.H. Cysteine biosynthesis in Trichomonas vaginalis involves cysteine synthase utilizing O-phosphoserine (2006), J. Biol. Chem., 281, 25062-25075.
[Zhao 2006] Zhao, C.; Kumada, Y.; Imanaka, H.; Imamura, K.; Nakanishi, K. Cloning, overexpression, purification, and characterization of O-acetylserine sulfhydrylase-B from Escherichia coli (2006), Protein Expr. Purif., 47, 607-613.
[Tai 2008b] Tai, C.H.; Rabeh, W.M.; Guan, R.; Schnackerz, K.D.; Cook, P.F. Effect of mutation of lysine-120, located at the entry to the active site of O-acetylserine sulfhydrylase-A from Salmonella typhimurium (2008), Biochim. Biophys. Acta, 1784, 629-637.
[Moontongchoon 2008] Moontongchoon, P.; Chadchawan, S.; Leepipatpiboon, N.; Akaracharanya, A.; Shinmyo, A.; Sano, H. Cadmium-tolerance of transgenic Ipomoea aquatica expressing serine acetyltransferase and cysteine synthase (2008), Plant Biotechnol., 25, 201-203.
[Guan 2009] Guan, R.; Nimmo, S.A.; Schnackerz, K.D.; Cook, P.F. (31)P NMR studies of O-acetylserine sulfhydrylase-B from Salmonella typhimurium (2009), Arch. Biochem. Biophys., 487, 85-90.
[Ning 2010] Ning, H.; Zhang, C.; Yao, Y.; Yu, D. Overexpression of a soybean O-acetylserine (thiol) lyase-encoding gene GmOASTL4 in tobacco increases cysteine levels and enhances tolerance to cadmium stress (2010), Biotechnol. Lett., 32, 557-564.
[Zheng 2009] Zheng, C.; Nie, L.; Qian, L.; Wang, Z.; Liu, G.; Liu, J. K30, H150, and H168 Are Essential Residues for Coordinating Pyridoxal 5-Phosphate of O-Acetylserine Sulfhydrylase from Acidithiobacillus ferrooxidans (2009), Curr. Microbiol., 60, 461-465.
[Salsi 2010b] Salsi, E.; Bayden, A.S.; Spyrakis, F.; Amadasi, A.; Campanini, B.; Bettati, S.; Dodatko, T.; Cozzini, P.; Kellogg, G.E.; Cook, P.F.; Roderick, S.L.; Mozzarelli, A. Design of O-acetylserine sulfhydrylase inhibitors by mimicking nature (2010), J. Med. Chem., 53, 345-356.
[Bermudez 2010] Bermudez, M.A.; Paez-Ochoa, M.A.; Gotor, C.; Romero, L.C. Arabidopsis S-sulfocysteine synthase activity is essential for chloroplast function and long-day light-dependent redox control (2010), Plant Cell, 22, 403-416.
[Zhang 2008b] Zhang, C.; Meng, Q.; Zhang, M.; Huang, F.; Gai, J.; Yu, D. Characterization of O-acetylserine(thiol)lyase-encoding genes reveals their distinct but cooperative expression in cysteine synthesis of soybean [Glycine max (L.) Merr.] (2008), Plant Mol. Biol. Rep., 26, 277-291.
[Fyfe 2012] Fyfe, P.K.; Westrop, G.D.; Ramos, T.; Mueller, S.; Coombs, G.H.; Hunter, W.N. Structure of Leishmania major cysteine synthase (2012), Acta Crystallogr. Sect. F, 68, 738-743.
[Spyrakis 2013a] Spyrakis, F.; Felici, P.; Bayden, A.S.; Salsi, E.; Miggiano, R.; Kellogg, G.E.; Cozzini, P.; Cook, P.F.; Mozzarelli, A.; Campanini, B. Fine tuning of the active site modulates specificity in the interaction of O-acetylserine sulfhydrylase isozymes with serine acetyltransferase (2013), Biochim. Biophys. Acta, 1834, 169-181.
[Nakamura 2012] Nakamura, T.; Kawai, Y.; Kunimoto, K.; Iwasaki, Y.; Nishii, K.; Kataoka, M.; Ishikawa, K. Structural analysis of the substrate recognition mechanism in O-phosphoserine sulfhydrylase from the hyperthermophilic archaeon Aeropyrum pernix K1 (2012), J. Mol. Biol., 422, 33-44.
[Gotor 2013] Gotor, C.; Romero, L.C. S-sulfocysteine synthase function in sensing chloroplast redox status (2013), Plant Signal. Behav., 8, e23313.
[Lu 2014] Lu, M.; Xu, B.Y.; Zhou, K.; Cheng, W.; Jiang, Y.L.; Chen, Y.; Zhou, C.Z. Structural and biochemical analyses of Microcystis aeruginosa O-acetylserine sulfhydrylases reveal a negative feedback regulation of cysteine biosynthesis (2014), Biochim. Biophys. Acta, 1844, 308-315.
[Campanini 2015] Campanini, B.; Benoni, R.; Bettati, S.; Beck, C.M.; Hayes, C.S.; Mozzarelli, A. Moonlighting O-acetylserine sulfhydrylase: new functions for an old protein (2015), Biochim. Biophys. Acta, 1854, 1184-1193.
[Singh 2013] Singh, S.; Sablok, G.; Farmer, R.; Singh, A.K.; Gautam, B.; Kumar, S. Molecular dynamic simulation and inhibitor prediction of cysteine synthase structured model as a potential drug target for trichomoniasis (2013), BioMed Res. Int., 2013, 390920.
[Nakamura 2015] Nakamura, T.; Asai, S.; Nakata, K.; Kunimoto, K.; Oguri, M.; Ishikawa, K. Thermostability and reactivity in organic solvent of O-phospho-L-serine sulfhydrylase from hyperthermophilic archaeon Aeropyrum pernix K1 (2015), Biosci. Biotechnol. Biochem., 79, 1280-1286.
[Mori 2015] Mori, M.; Jeelani, G.; Masuda, Y.; Sakai, K.; Tsukui, K.; Waluyo, D.; Tarwadi, D.; Watanabe, Y.; Nonaka, K.; Matsumoto, A.; Omura, S.; Nozaki, T.; Shiomi, K. Identification of natural inhibitors of Entamoeba histolytica cysteine synthase from microbial secondary metabolites (2015), Front. Microbiol., 6, 962.
[Pieroni 2016] Pieroni, M.; Annunziato, G.; Beato, C.; Wouters, R.; Benoni, R.; Campanini, B.; Pertinhez, T.A.; Bettati, S.; Mozzarelli, A.; Costantino, G. Rational design, synthesis, and preliminary structure-activity relationships of alpha-substituted-2-phenylcyclopropane carboxylic acids as inhibitors of Salmonella typhimurium O-acetylserine sulfhydrylase (2016), J. Med. Chem., 59, 2567-2578.
[Salbitani 2014] Salbitani, G.; Wirtz, M.; Hell, R.; Carfagna, S. Affinity purification of O-acetylserine(thiol)lyase from Chlorella sorokiniana by recombinant proteins from Arabidopsis thaliana (2014), Metabolites, 4, 629-639.
[Tahir 2013] Tahir, J.; Watanabe, M.; Jing, H.; Hunter, D.; Tohge, T.; Nunes-Nesi, A.; Brotman, Y.; Fernie, A.; Hoefgen, R.; Dijkwel, P. Activation of R-mediated innate immunity and disease susceptibility is affected by mutations in a cytosolic O-acetylserine (thiol) lyase in Arabidopsis (2013), Plant J., 73, 118-130.
[Birke 2013] Birke, H.; Heeg, C.; Wirtz, M.; Hell, R. Successful fertilization requires the presence of at least one major O-acetylserine(thiol)lyase for cysteine synthesis in pollen of Arabidopsis (2013), Plant Physiol., 163, 959-972.
[Wawrzynska 2013] Wawrzynska, A.; Kurzyk, A.; Mierzwinska, M.; Plochocka, D.; Wieczorek, G.; Sirko, A. Direct targeting of Arabidopsis cysteine synthase complexes with synthetic polypeptides to selectively deregulate cysteine synthesis (2013), Plant Sci., 207, 148-157.
[Spyrakis 2013b] Spyrakis, F.; Singh, R.; Cozzini, P.; Campanini, B.; Salsi, E.; Felici, P.; Raboni, S.; Benedetti, P.; Cruciani, G.; Kellogg, G.E.; Cook, P.F.; Mozzarelli, A. Isozyme-specific ligands for O-acetylserine sulfhydrylase, a novel antibiotic target (2013), PLoS ONE, 8, e77558.
[Qabazard 2013] Qabazard, B.; Ahmed, S.; Li, L.; Arlt, V.M.; Moore, P.K.; Stuerzenbaum, S.R. C. elegans aging is modulated by hydrogen sulfide and the sulfhydrylase/cysteine synthase cysl-2 (2013), PLoS ONE, 8, e80135.
[Mueller 2017] Mueller, S.M.; Wang, S.; Telman, W.; Liebthal, M.; Schnitzer, H.; Viehhauser, A.; Sticht, C.; Delatorre, C.; Wirtz, M.; Hell, R.; Dietz, K.J. The redox-sensitive module of cyclophilin 20-3, 2-cysteine peroxiredoxin and cysteine synthase integrates sulfur metabolism and oxylipin signaling in the high light acclimation response (2017), Plant J., 91, 995-1014 .